4-chloro-N-(2-((5-trifluoromethyl-2-pyridyl)sulfonyl)ethyl)benzamide
Mus musculus, Comparative Toxicogenomics Database, MeSH C547957

4-chloro-N-(2-((5-trifluoromethyl-2-pyridyl)sulfonyl)ethyl)benzamide results in increased susceptibility to protein:
- Ppard (PMID 20516370)

4-chloro-N-(2-((5-trifluoromethyl-2-pyridyl)sulfonyl)ethyl)benzamide results in increased expression of mRNA:
- Pparg (PMID 20516370)

Interactions in context:
- (4-(((2-(3-fluoro-4-(trifluoromethyl)phenyl)-4-methyl-1,3-thiazol-5-yl)methyl)sulfanyl)-2-methylphenoxy)acetic acid inhibits the reaction [4-chloro-N-(2-((5-trifluoromethyl-2-pyridyl)sulfonyl)ethyl)benzamide promotes the reaction [PPARD protein binds to ANGPTL4 promoter]] (PMID 20516370)
- 4-chloro-N-(2-((5-trifluoromethyl-2-pyridyl)sulfonyl)ethyl)benzamide inhibits the reaction [(4-(((2-(3-fluoro-4-(trifluoromethyl)phenyl)-4-methyl-1,3-thiazol-5-yl)methyl)sulfanyl)-2-methylphenoxy)acetic acid promotes the reaction [PPARD protein binds to ANGPTL4 promoter]] (PMID 20516370)
- 4-chloro-N-(2-((5-trifluoromethyl-2-pyridyl)sulfonyl)ethyl)benzamide inhibits the reaction [(4-(((2-(3-fluoro-4-(trifluoromethyl)phenyl)-4-methyl-1,3-thiazol-5-yl)methyl)sulfanyl)-2-methylphenoxy)acetic acid results in increased expression of ANGPTL4 mRNA] (PMID 20516370)
- [4-chloro-N-(2-((5-trifluoromethyl-2-pyridyl)sulfonyl)ethyl)benzamide results in increased activity of PPARD protein] promotes the reaction [PPARD protein binds to ANGPTL4 promoter] (PMID 20516370)
- PPARD gene mutant form inhibits the reaction [4-chloro-N-(2-((5-trifluoromethyl-2-pyridyl)sulfonyl)ethyl)benzamide inhibits the reaction [(4-(((2-(3-fluoro-4-(trifluoromethyl)phenyl)-4-methyl-1,3-thiazol-5-yl)methyl)sulfanyl)-2-methylphenoxy)acetic acid results in increased expression of ANGPTL4 mRNA]] (PMID 20516370)
- (4-(((2-(3-fluoro-4-(trifluoromethyl)phenyl)-4-methyl-1,3-thiazol-5-yl)methyl)sulfanyl)-2-methylphenoxy)acetic acid inhibits the reaction [4-chloro-N-(2-((5-trifluoromethyl-2-pyridyl)sulfonyl)ethyl)benzamide promotes the reaction [PPARD protein binds to PLIN2 promoter]] (PMID 20516370)
- 4-chloro-N-(2-((5-trifluoromethyl-2-pyridyl)sulfonyl)ethyl)benzamide inhibits the reaction [(4-(((2-(3-fluoro-4-(trifluoromethyl)phenyl)-4-methyl-1,3-thiazol-5-yl)methyl)sulfanyl)-2-methylphenoxy)acetic acid promotes the reaction [PPARD protein binds to PLIN2 promoter]] (PMID 20516370)
- 4-chloro-N-(2-((5-trifluoromethyl-2-pyridyl)sulfonyl)ethyl)benzamide inhibits the reaction [(4-(((2-(3-fluoro-4-(trifluoromethyl)phenyl)-4-methyl-1,3-thiazol-5-yl)methyl)sulfanyl)-2-methylphenoxy)acetic acid results in increased expression of PLIN2 mRNA] (PMID 20516370)
- [4-chloro-N-(2-((5-trifluoromethyl-2-pyridyl)sulfonyl)ethyl)benzamide results in increased activity of PPARD protein] promotes the reaction [PPARD protein binds to PLIN2 promoter] (PMID 20516370)
- PPARD gene mutant form inhibits the reaction [4-chloro-N-(2-((5-trifluoromethyl-2-pyridyl)sulfonyl)ethyl)benzamide inhibits the reaction [(4-(((2-(3-fluoro-4-(trifluoromethyl)phenyl)-4-methyl-1,3-thiazol-5-yl)methyl)sulfanyl)-2-methylphenoxy)acetic acid results in increased expression of PLIN2 mRNA]] (PMID 20516370)
- 4-chloro-N-(2-((5-trifluoromethyl-2-pyridyl)sulfonyl)ethyl)benzamide inhibits the reaction [GW 501516 results in increased expression of PPARD mRNA] (PMID 20516370)
- 4-chloro-N-(2-((5-trifluoromethyl-2-pyridyl)sulfonyl)ethyl)benzamide inhibits the reaction [GW 1929 results in increased expression of PPARG mRNA] (PMID 20516370)
